THRB: innate immunity interactions
Curated in InnateDB. Organism: Homo sapiens.

- SRC physically interacts with THRB (physical interaction). pull down, PMID 14985366; pull down, PMID 10454579; pull down, PMID 15249124
- THRB physically interacts with MED1 (physical interaction). surface plasmon resonance, PMID 10891484
- THRB physically interacts with MED21 (physical interaction). pull down, PMID 15249124; affinity chromatography technology, PMID 15249124